Pathway figure: Transcriptome Profiling and Characterization of Drought-Tolerant Potato Plant (Solanum tuberosum L.)
Paper: Transcriptome Profiling and Characterization of Drought-Tolerant Potato Plant (Solanum tuberosum L.). Ki-Beom Moon, et al. Mol Cells. 2018 Nov 30;41(11):979-992. PMC6277564, Fig. 5
Candidate Homo sapiens genes, from OCR of the figure and alias matching: CHRDL1, WDTC1, RASA1, BEX3, TNFSF14

Caption: (A) Light reactions, Calvin cycle, and Photorespiration of Photosynthesis pathway in MapMan. Red boxes indicate down-regulation. (B) The pathway of photosynthesis-antenna protein in KEGG map. Red boxes indicate that the corresponding DEGs were down-regulated in DR24.
